MARCHF9 (Homo sapiens): relations recorded in Comparative Toxicogenomics Database

MARCHF9 is affected by Resveratrol [PMID 23557933]; aflatoxin B1 [PMID 27153756]; all-trans-retinoic acid [PMID 33167477]; aristolochic acid A [PMID 33212167]; benzo[a]pyrene [PMID 27901495]; cisplatin [PMID 27392435]; entinostat [PMID 27188386]; lead(0) [PMID 28903495]; leflunomide [PMID 28988120]; valproic acid [PMID 19101580, 21427059, 23179753, 25979313, 27188386, 29154799].